EC 3.2.1.147: thioglucosidase (BRENDA) (part 6 of 9)
Reaction: A thioglucoside + H2O = a sugar + a thiol

Localisation:
- endoplasmic reticulum body (endoplasmic reticulum (ER) bodies in Arabidopsis thaliana contain large amounts of beta-glucosidases, and PYK10 is the most abundant beta-glucosidase in root ER bodies); Arabidopsis thaliana [Nakano 2017]
- extracellular; Armoracia rusticana, Brassica napus [Bones 1996, Haertel 2002]
- intracellular; Aspergillus niger [Ohtsuru 1973a, Ohtsuru 1973b]
- membrane; Raphanus sativus, Brassica rapa subsp. oleifera, Eutrema japonicum [Hara 2001]
- membrane (associated with the cytoplasmic side of internal membranes); Armoracia rusticana [Bones 1996]
- peroxisome; Arabidopsis thaliana [Zhao 2015]
- protoplast (the specific activity of the protoplast is less than that of the intact root tissue); Raphanus sativus, Brassica oleracea, Lepidium sativum, Sinapis alba, Brassica rapa subsp. chinensis [Iversen 1983]

Source tissue:
- TGG1 accumulates abnormally in mns mutants; Arabidopsis thaliana [Liebminger 2012]
- TGG2 accumulates abnormally in mns mutants; Arabidopsis thaliana [Liebminger 2012]
- defatted meal; Crambe hispanica subsp. abyssinica [Finiguerra 2001]
- distribution of myrosinase isoenzymes in Brassicaceae seems to be both plant organ- and species-specific; Raphanus sativus, Brassica rapa subsp. pekinensis, Sinapis alba, Brassica oleracea var. alboglabra [Martinez-Ballesta 2015]
- distribution of myrosinase isoenzymes in Brassicaceae seems to be both plant organ- and species-specific. In the halophyte Thellungiella salt stress enhances myrosinase activity during the vegetative phase in the rosette leaves, with no relation between the changes in glucosinolate content and myrosinase activity in the roots; Thellungiella [Martinez-Ballesta 2015]
- distribution of myrosinase isoenzymes in Brassicaceae seems to be both plant organ- and species-specific. Tissue-specific and temporal enzyme expression; Arabidopsis thaliana, Brassica napus, Brassica rapa [Martinez-Ballesta 2015]
- glucosinolate contents in young and storage root and in leaves, overview; Armoracia rusticana [Loebers 2014]
- glucosinolate profiles in different tissues, overview; Eutrema halophilum [Pang 2009]
- isozyme TGG1 is expressed in guard cells and phloem cells and and isozyme TGG1 protein is highly abundant in guard cells. In contrast, TGG2 is only expressed in phloem-associated cells; Arabidopsis thaliana [Ahuja 2016]
- no activity in root or seed; Arabidopsis thaliana [Husebye 2002]
- no myrosin cells are detected in the ground tissue; Arabidopsis thaliana [Andreasson 2001]
- the TGG2 orthologue is present in different organs, but not in roots; Capparis spinosa var. ovata [Bhat 2019]
- the fungus accepts sinigrin as sole carbon source; Fusarium oxysporum, Macrophomina phaseolina, Setophoma terrestris [Szuecs 2018]
- aerial part; Arabidopsis thaliana [Zhou 2012]
- cambium (vascular cambium of root); Raphanus sativus, Brassica rapa subsp. oleifera, Eutrema japonicum [Hara 2001]
- cauline leaf; Eutrema halophilum [Pang 2009]
- cotyledon; Brassica napus, Sinapis alba, Eutrema halophilum, Brassica oleracea [Bones 1996, Falk 1995, Borgen 2010, Pang 2009, Wang 2015]
- cotyledon (myrosinase B isoforms); Sinapis alba [Eriksson 2001]
- culture medium; Aspergillus sydowii [Ohtsuru 1969a]
- culture medium (recombinant enzyme is secreted by Pichia pastoris); Brassica napus [Haertel 2002]
- embryonic axis; Brassica napus [Falk 1995]
- epidermis (of root. The level of the myrosinase activity in the peeling, which consists of the epidermis, cortex and vascular cambium, is much higher than that in the peeled root); Eutrema japonicum [Hara 2001]
- epidermis (of root. The level of the myrosinase activity in the peeling, which consists of the epidermis, cortex and vasvular cambium, is much higher than that in the peeled root); Raphanus sativus, Brassica rapa subsp. oleifera [Hara 2001]
- floret; Brassica oleracea [Dosz 2014]
- flower; Eutrema halophilum, Carica papaya, Capparis spinosa var. ovata [Pang 2009, Nong 2010, Bhat 2019]
- flower stalk (cellular separation of myrosinase enzyme and glucosinolate substrate. In the flower stalk, myrosinase-containing phloem cell are located between phloem sieve elements and glucosinolate-rich S cells); Arabidopsis thaliana [Husebye 2002]
- fruit (no activity found in latex); Carica papaya [Tang 1973]
- guard cell; Arabidopsis thaliana, Sinapis alba, Tropaeolum majus, Sinapis arvensis, Arabis hirsuta, Arabis soyeri [Islam 2009, Winde 2011, Ahuja 2016]
- guard cell (TGG1 is a strikingly abundant protein in guard cells); Arabidopsis thaliana [Islam 2009]
- guard cell (TGG1 is highly abundant in guard cells of leaves); Arabidopsis thaliana [Liebminger 2012]
- guard cell (enzyme activity is restricted to guard cells and phloem idioblasts); Arabidopsis thaliana [Husebye 2002]
- hypocotyl; Lepidium meyenii, Brassica oleracea [Yabar 2011, Wang 2015]
- idioblast (also known as myrosin cell); Arabidopsis thaliana, Sinapis alba, Tropaeolum majus, Sinapis arvensis, Arabis hirsuta, Arabis soyeri [Winde 2011]
- idioblast (myrosinase-storing cells, i.e. myrosin cells); Brassica napus [Borgen 2010]
- in intact plant tissues, the enzyme is physically separated from its GSL substrates; Brassica oleracea [Zhu 2010]
- inflorescence; Brassica oleracea var. italica [Roman 2018]
- leaf; Brassica oleracea, Brassica rapa, Raphanus sativus, Brassica rapa subsp. chinensis, Armoracia rusticana, Carica papaya, Moringa oleifera, Arabidopsis thaliana, Lepidium latifolium, Eutrema halophilum, Capparis spinosa var. ovata [Petroski 1982, Iversen 1980, Bones 1996, Jwanny 1995, El-Sayed 1994, Li 2004, Li 2007, Kato 2011, Nong 2010, Dosz 2014, Wade 2015a, Loebers 2014, Zhou 2012, Bhat 2019, Bhat 2015, Wade 2015b, Zhao 2015, Ahuja 2016]
- leaf (TGG1 is cell type-specific expressed in specialized myrosin cells); Arabidopsis thaliana [Liebminger 2012]
- leaf (activity is 4-5 times higher in the outer leaves than in the stalk, the inner leaves and the centre of the Brussels sprouts); Brassica oleracea [Bones 1996]
- leaf (isozymne TGG1); Arabidopsis thaliana [Andersson 2009]
- leaf (lower content); Raphanus sativus [Lim 2015]
- leaf (myrosin cells of phloem parenchyma); Arabidopsis thaliana [Andreasson 2001]
- leaf (myrosin cells of phloem parenchyma and ground tissue); Brassica napus [Andreasson 2001]
- leaf (myrosinase B isoforms); Sinapis alba [Eriksson 2001]
- leaf (very low activity); Brassica rapa subsp. chinensis, Iberis amara [Iversen 1980]
- muscle (of head and thorax); Brevicoryne brassicae [Scofield 1990]
- mycelium; Aspergillus niger [Ohtsuru 1973a, Ohtsuru 1973b]
- myrosin cell; Brassica napus, Raphanus sativus, Sinapis alba [Bones 1996, Ahuja 2011]
- myrosin cell (exclusively localized to the interior of the myrosin grains); Sinapis alba [Hoeglund 1992]
- myrosin cell (myrosin cells are different from companion cells and the glucosinolate-containing S-cells); Arabidopsis thaliana, Brassica napus [Andreasson 2001]
- myrosin cell (of the embryo axis and the cotyledons); Brassica napus [Falk 1995]
- petiole; Eutrema halophilum [Bhat 2019]
- petiole (high enzyme activity); Eutrema halophilum [Pang 2009]
- phloem; Arabidopsis thaliana [Ahuja 2016]
- phloem (enzyme activity is restricted to guard cells and phloem idioblasts); Arabidopsis thaliana [Husebye 2002]
- phloem (parenchyma, myrosin cells); Arabidopsis thaliana, Brassica napus [Andreasson 2001]
- root; Raphanus sativus, Lepidium sativum, Sinapis alba, Brassica rapa subsp. chinensis, Armoracia rusticana, Arabidopsis thaliana, Eutrema halophilum, Brassica oleracea, Carica papaya, Eutrema japonicum, Thellungiella [Iversen 1983, Petroski 1982, Shikita 1999, Jwanny 1995, Li 2004, Li 2007, Kissen 2009, Pang 2009, Dosz 2014, Loebers 2014, Lim 2015, Bhat 2019, Wang 2015, Martinez-Ballesta 2015, Nakano 2017]
- root (CpTGG2 is specifically expressed in the root); Carica papaya [Wang 2009]
- root (epidermis and vascular cambium); Raphanus sativus, Brassica rapa subsp. oleifera, Eutrema japonicum [Hara 2001]
- root (highest activity 1 day after germination); Raphanus sativus, Brassica rapa subsp. chinensis [Iversen 1980]
- root (highest activity 2 days after germination); Brassica napus, Lepidium sativum, Sinapis alba [Iversen 1980]
- root (isozymnes TGG4 and TGG5); Arabidopsis thaliana [Andersson 2009]
- root (seedling roots, highest activity); Brassica napus, Raphanus sativus, Lepidium sativum, Sinapis alba, Brassica rapa subsp. chinensis [Iversen 1980]
- rosette leaf; Eutrema halophilum, Arabidopsis thaliana, Thellungiella [Pang 2009, Liebminger 2012, Martinez-Ballesta 2015]
- seed; Brassica napus, Sinapis alba, Brassica juncea, Brassica rapa, Crambe hispanica subsp. abyssinica, Lepidium sativum, Raphanus sativus, Brassica oleracea, Brassica carinata, Carica papaya, Brassica nigra, Brassica juncea var. juncea, Brassica oleracea var. italica [Bones 1989, Iori 1988, Uda 1986b, MacLeod 1986, Petroski 1982, Palmieri 1982, Gil 1980b, Tsuruo 1968a, Bjoerkman 1973, Hoeglund 1992, Bones 1996, Jwanny 1995, Thangstad 1993, Iori 1996, Burmeister 1997, Botti 1995, van Eylen 2006, Bernardi 2003, Burow 2006, Bellostas 2007, Besle 2010, Borgen 2010, Yang 2011, Ahuja 2011, Nong 2010]
- seed; further papers [Baasanjav-Gerber 2011, Braschi 2011, Cordeiro 2014, Wade 2015a, Bhat 2019, Okunade 2015, Wade 2015b, Martinez-Ballesta 2015, Fahey 2015]
- seed (Myr1 encodes seed myrosinase); Brassica napus [Thangstad 1993]
- seed (found in sarcotestae but not in endosperms); Carica papaya [Tang 1973]
- seed (low enzyme activity); Eutrema halophilum [Pang 2009]
- seed (myrosinase A isoforms are expressed only in seed tissue); Sinapis alba [Eriksson 2001]
- seed (myrosinase B isoforms); Sinapis alba [Eriksson 2001]
- seedling; Lepidium sativum, Brassica napus, Raphanus sativus, Brassica oleracea var. gemmifera [Durham 1989, James 1991, Bones 1996, Shikita 1999, Bhat 2019, Wang 2018]
- seedling (cotyledon); Brassica napus, Sinapis alba [Bones 1996]
- seedling (hypocotyl); Sinapis alba [Bones 1996]
- seedling (leaf); Sinapis alba [Bones 1996]
- seedling (myrosinase gene MYR2 is transcribed in all organs of the seedling, myrosinase gene Myr1 shows no transcription in seedling); Sinapis alba [Bones 1996]
- seedling (root); Sinapis alba [Bones 1996]
- silique (low enzyme activity); Eutrema halophilum [Pang 2009]
- sprout; Raphanus sativus, Brassica oleracea, Brassica oleracea var. italica [Wade 2015a, Bhat 2019, Wang 2015, Wade 2015b]
- sprout (the enzyme activity can vary among different botanical groups and different growing seasons); Brassica oleracea [Oliviero 2014]
- stem; Brassica rapa subsp. chinensis, Iberis amara, Carica papaya, Capparis spinosa var. ovata, Brassica oleracea [Iversen 1980, Nong 2010, Bhat 2019, Wang 2015]
- stem (high enzyme activity); Eutrema halophilum [Pang 2009]
- tuber; Tropaeolum tuberosum [Campos 2019]
- vegetative (Myr2 encodes vegetative type myrosinase); Brassica napus [Thangstad 1993]

Post-translational modification:
- does not appear to be a glycoprotein; Brevicoryne brassicae [Jones 2001]
- glycoprotein; Lepidium sativum, Lepidium meyenii, Carica papaya, Brassica oleracea, Arabidopsis thaliana [Thangstad 1993, Yabar 2011, Nong 2010, Mahn 2014, Bhat 2019]
- glycoprotein (CpTGG2 may have 5 N-glycosylation sites); Carica papaya [Wang 2009]
- glycoprotein (N-linked glycosylation sites, myrosinase I contains 18% carbohydrate); Brassica napus [Thangstad 1993]
- glycoprotein (N-linked sugar binding sites of the myrosinase are implicated in the binding of myrosinase-binding proteins (MBPs)); Brassica napus [Martinez-Ballesta 2015]
- glycoprotein (all four potential N-glycosylation sites are subjected to glycosylation and are occupied by oligomannosidic structures with Man5GlcNAc2 as the main oligosaccharide, found on the majority of TGG1 glycopeptides. In addition, Man6GlcNAc2, Man7GlcNAc2 and Man8GlcNAc2 are also present on several glycosylation sites, while on Asn108 the predominant peak corresponds to Man9Glc-NAc2. TGG2 N-glycans are not altered in the mvp1 mutant); Arabidopsis thaliana [Liebminger 2012]
- glycoprotein (all nine potential N-glycosylation sites are subjected to glycosylation and are occupied by oligomannosidic structures with Man5GlcNAc2 as the main oligosaccharide, found on the majority of TGG1 glycopeptides. In addition, Man6GlcNAc2, Man7GlcNAc2 and Man8GlcNAc2 are also present on several glycosylation sites, while on Asn108 the predominant peak corresponds to Man9Glc-NAc2. TGG1 from mns mutants displays incompletely processed oligomannosidic N-glycans, while TGG1 N-glycans are not altered in the mvp1 mutant); Arabidopsis thaliana [Liebminger 2012]
- glycoprotein (both subunits contain carbohydrate); Lepidium sativum [Durham 1989]
- glycoprotein (carbohydrate chains distributed over the surface of the enzyme); Crambe hispanica subsp. abyssinica [Bernardi 2003]
- glycoprotein (contains 13000 Da carbohydrate per dimer, the carbohydrate is required to maintain molecular stability and solubility in the dehydrated environment of the seed); Sinapis alba [Burmeister 1997]
- glycoprotein (contains 18% carbohydrate: 4% glucosamine, 12% hexose and 2% pentose); Sinapis alba [Bjoerkman 1972]
- glycoprotein (contains fucose, mannose and N-acetylglucosamine. Enzyme form Ca contains 18.9% carbohydrate, enzyme form Cb contains 11.7% carbohydrate, enzyme form Cc contains 9.6% carbohydrate); Brassica napus [Bones 1989]
- glycoprotein (deglycosylation affects TGG1 activity); Arabidopsis thaliana [Bhat 2019]
- glycoprotein (deglycosylation does not affect TGG2 activity); Arabidopsis thaliana [Bhat 2019]
- glycoprotein (deglycosylation under nondenaturing conditions has limited effect on TGG1 activity); Arabidopsis thaliana [Zhou 2012]
- glycoprotein (deglycosylation under nondenaturing conditions has no effect on TGG2 activity); Arabidopsis thaliana [Zhou 2012]
- glycoprotein (glycosylated dimer); Sinapis alba [Martinez-Ballesta 2015]
- glycoprotein (hexose content of enzyme F-IA is 15.8%, hexose content of enzyme F-IB is 17.8%, hexose content of enzyme F-IIA is 22.5%, hexose content of enzyme F-IIB is 8.6%); Sinapis sp. [Ohtsuru 1972]
- glycoprotein (myrosinase C1 contains 9.3% carbohydrate, myrosinase C2 contains 15.2% carbohydrate, myrosinase C3 contains 17.4% carbohydrate); Brassica napus [Loennerdal 1973]
- glycoprotein (size differences between the different myrosinases are mainly due to differences in glycosylation); Brassica napus [Falk 1995]
- glycoprotein (the enzyme ArMy2 possesses 5 putative N-glycosylation sites, degree of glycosylation is about 19%); Armoracia rusticana [Loebers 2014]
- glycoprotein (the isoforms differ in carbohydrate content); Brassica napus [Bhat 2019]
- no glycoprotein; Brevicoryne brassicae [Bhat 2019]
- proteolytic modification (sequence contains a signal peptide of 1900 Da); Armoracia rusticana [Li 2007]
- proteolytic modification (signal peptide); Brassica napus [Thangstad 1993]

References:
[Bones 1989] Bones, A.; Slupphaug, G. Purification, characterization and partial amino acid sequencing of beta-thioglucosidase from Brassica napus (1989), J. Plant Physiol., 134, 722-729.
[Durham 1989] Durham, P.L.; Poulton, J.E. Effect of castanospermine and related polyhydroxyalkaloids on purified myrosinase from Lepidium sativum seedlings (1989), Plant Physiol., 90, 48-52.
[Iori 1988] Iori, R.; Leoni, O.; Palmieri, S. Immobilization of myrosinase (thioglucoside glycohydrolase EC 3.2.3.1) (1988), Biotechnol. Lett., 10, 575-578.
[Uda 1986b] Uda, Y.; Kurata, T.; Arakawa, N. Effects of pH and ferrous ion on the degradation of glucosinolates by myrosinase (1986), Agric. Biol. Chem., 50, 2735-2740.
[MacLeod 1986] MacLeod, A.J.; Rossiter, J.T. Isolation and examination of thioglucoside glucohydrolase from seeds of Brassica napus (1986), Phytochemistry, 25, 1047-1051.
[Iversen 1983] Iversen, T.H.; Myhre, S.; Evjen, K.; Baggerud, C. Morphology and myrosinase activity in root protoplast of Brassicaceae (1983), Z. Pflanzenphysiol., 112, 391-401.
[Petroski 1982] Petroski, R.J.; Tookey, H.L. Interactions of thioglucoside glucohydrolase and epithiospecifier protein of cruciferous plants to form 1-cyanoepithioalkanes (1982), Phytochemistry, 21, 1903-1905.
[Palmieri 1982] Palmieri, S.; Leoni, O.; Iori, R. A steady-state kinetics study of myrosinase with direct ultraviolet spectrophotometric assay (1982), Anal. Biochem., 123, 320-324.
[Gil 1980b] Gil, V.; MacLeod, A.J. Effects of a Lepidium sativum enzyme preparation on the degradation of glucosinolates (1980), Phytochemistry, 19, 2071-2076.
[Iversen 1980] Iversen, T.H.; Baggerud, C. Myrosinase activity in differentiated and undifferentiated plants of brassicaceae (1980), Z. Pflanzenphysiol., 97, 399-407.
[Tsuruo 1968a] Tsuruo, I.; Hata, T. Studies on the myrosinase in mustard seed. Part III. On the effect of neutral salts (1968), Agric. Biol. Chem., 32, 479-483.
[Ohtsuru 1973a] Ohtsuru, M.; Hata, T. General characterization of the intracellular myrosinase from Aspergillus niger (1973), Agric. Biol. Chem., 37, 2543-2548.
[Bjoerkman 1973] Bjoerkman, R.; Loennerdal, B. Studies on myrosinases. III. Enzymatic properties of myrosinases from Sinapis alba and Brassica napus seeds (1973), Biochim. Biophys. Acta, 327, 121-131.
[Loennerdal 1973] Loennerdal, B.; Janson, J.C. Studies on myrosinases. II. Purification and characterization of a myrosinase from rapeseed (Brassica napus L.) (1973), Biochim. Biophys. Acta, 315, 421-429.
[Ohtsuru 1973b] Ohtsuru, M.; Tsuruo, I.; Hata, T. The production and stability of intracellular myrosinase from Aspergillus niger (1973), Agric. Biol. Chem., 37, 967-971.
[Tang 1973] Tang, C.S. Localization of benzyl glucosinolate and thioglucosidase in Carica papaya fruit (1973), Phytochemistry, 12, 769-773.
[Ohtsuru 1972] Ohtsuru, M.; Hata, T. Molecular properties of multiple forms of plant myrosinase (1972), Agric. Biol. Chem., 36, 2495-2503.
[Bjoerkman 1972] Bjoerkman, R.; Janson, J.C. Studies on myrosinases. I. Purification and characterization of a myrosinase from white mustard seed (Sinapis alba, L.) (1972), Biochim. Biophys. Acta, 276, 508-518.
[Ohtsuru 1969a] Ohtsuru, M.; Tsuruo, I.; Hata, T. Studies on fungous myrosinase. Part I. Production, purification and some characteristics (1969), Agric. Biol. Chem., 33, 1309-1314.
[Scofield 1990] Scofield, A.M.; Rossiter, J.T.; Witham, P.; Kite, G.C.; Nash, R.J.; Fellows, E. Inhibition of thioglucosidase-catalysed glucosinolate hydrolysis by castanospermine and related alkaloids (1990), Phytochemistry, 29, 107-109.
[James 1991] James, D.C.; Rossiter, J.T. Development and characteristics of myrosinase in Brassica napus during early seedling growth (1991), Physiol. Plant., 82, 163-170.
[Hoeglund 1992] Hoeglund, A.S.; Lenman, M.; Rask, L. Myrosinase is localized to the interior of myrosin grains and is not associated to the surrounding tonoplast membrane (1992), Plant Sci., 85, 165-170.
[Bones 1996] Bones, A.M.; Rossiter, J.T. The myrosinase-glucosinolate system, its organisation and biochemistry (1996), Physiol. Plant., 97, 194-208.
[Shikita 1999] Shikita, M.; Fahey, J.W.; Golden, R.R.; Holtzclaw, W.D.; Talalay, P. An unusual case of uncompetitive activation' by ascorbic acid: purification and kinetic properties of a myrosinase from Raphanus sativus seedlings (1999), Biochem. J., 341, 725-732.
[Jwanny 1995] Jwanny, E.W.; El-Sayed, S.T.; Rashad, M.M.; Mahmoud, A.E.; Abdallah, N.M. Myrosinase from roots of Raphanus sativus (1995), Phytochemistry, 39, 1301-1303.
[Thangstad 1993] Thangstad, O.P.; Winge, P.; Husebye, H.; Bones, A. The myrosinase (thioglucoside glucohydrolase) gene family in brassicaceae (1993), Plant Mol. Biol., 23, 511-524.
[Falk 1995] Falk, A.; Ek, B.; Rask, L. Characterization of a new myrosinase in Brassica napus (1995), Plant Mol. Biol., 27, 863-874.
[Iori 1996] Iori, R.; Rollin, P.; Streicher, H.; Thiem, J.; Palmieri, S. The myrosinase-glucosinolate interaction mechanism studied using some synthetic competitive inhibitors (1996), FEBS Lett., 385, 87-90.
[Burmeister 1997] Burmeister, W.P.; Cottaz, S.; Driguez, H.; Iori, R.; Palmieri, S.; Henrissat, B. The crystal structures of Sinapis alba myrosinase and a covalent glycosyl-enzyme intermediate provide insight into the substrate recognition and active-site machinery of an S-glycosidase (1997), Structure, 5, 663-675.
[Botti 1995] Botti, M.G.; Taylor, M.G.; Botting, N.P. Studies on the mechanism of myrosinase. Investigation of the effect of glycosyl acceptors on enzymatic activity (1995), J. Biol. Chem., 270, 20530-20535.
[El-Sayed 1994] El-Sayed, S.T.; Jwanny, E.W. Glycosidases of turnip leaf tissues (1994), Appl. Biochem. Biotechnol., 49, 11-22.
[van Eylen 2006] van Eylen, D.; Indrawat, I.; Hendrickx, M.; Van Loey, A. Temperature and pressure stability of mustard seed (Sinapis alba L.) myrosinase (2006), Food Chem., 97, 263-271.
[Jones 2001] Jones, A.M.; Bridges, M.; Bones, A.M.; Cole, R.; Rossiter, J.T. Purification and characterisation of a non-plant myrosinase from the cabbage aphid Brevicoryne brassicae (L.) (2001), Insect Biochem. Mol. Biol., 31, 1-5.
[Finiguerra 2001] Finiguerra, M.G.; Iori, R.; Palmieri, S. Soluble and total myrosinase activity in defatted Crambe abyssinica meal (2001), J. Agric. Food Chem., 49, 840-845.
[Bernardi 2003] Bernardi, R.; Finiguerra, M.G.; Rossi, A.A.; Palmieri, S. Isolation and biochemical characterization of a basic myrosinase from ripe Crambe abyssinica seeds, highly specific for epi-progoitrin (2003), J. Agric. Food Chem., 51, 2737-2744.
[Li 2004] Li, X.; Kushad, M.M. Correlation of glucosinolate content to myrosinase activity in horseradish (Armoracia rusticana) (2004), J. Agric. Food Chem., 52, 6950-6955.
[Eriksson 2001] Eriksson, S.; Ek, B.; Xue, J.; Rask, L.; Meijer, J. Identification and characterization of soluble and insoluble myrosinase isoenzymes in different organs of Sinapis alba (2001), Physiol. Plant., 111, 353-364.
[Andreasson 2001] Andreasson, E.; Bolt Jorgensen, L.; Hoeglund, A.S.; Rask, L.; Meijer, J. Different myrosinase and idioblast distribution in Arabidopsis and Brassica napus (2001), Plant Physiol., 127, 1750-1763.
[Husebye 2002] Husebye, H.; Chadchawan, S.; Winge, P.; Thangstad, O.P.; Bones, A.M. Guard cell- and phloem idioblast-specific expression of thioglucoside glucohydrolase 1 (myrosinase) in Arabidopsis (2002), Plant Physiol., 128, 1180-1188.
[Hara 2001] Hara, M.; Eto, H.; Kuboi, T. Tissue printing for myrosinase activity in roots of turnip and Japanese radish and horseradish: a technique for localizing myrosinases (2001), Plant Sci., 160, 425-431.
[Haertel 2002] Haertel, F.V.; Brandt, A. Characterization of a Brassica napus myrosinase expressed and secreted by Pichia pastoris (2002), Protein Expr. Purif., 24, 221-226.
[Burow 2006] Burow, M.; Markert, J.; Gershenzon, J.; Wittstock, U. Comparative biochemical characterization of nitrile-forming proteins from plants and insects that alter myrosinase-catalysed hydrolysis of glucosinolates (2006), FEBS J., 273, 2432-2446.
[Bellostas 2007] Bellostas, N.; Petersen, I.L.; Sorensen, J.C.; Sorensen, H. A fast and gentle method for the isolation of myrosinase complexes from Brassicaceous seeds (2007), J. Biochem. Biophys. Methods, 70, 918-925.
[Li 2007] Li, X.; Wen, Z.; Bohnert, H.J.; Schuler, M.A.; Kushad, M.M. Myrosinase in horseradish (Armoracia rusticana) root: Isolation of a full-length cDNA and its heterologous expression in Spodoptera frugiperda insect cells (2007), Plant Sci., 172, 1095-1102.
[Besle 2010] Besle, A.; Brazzolotto, X.; Tatibouet, A.; Cerniauskaite, D.; Gallienne, E.; Rollin, P.; Burmeister, W.P. A micromolar O-sulfated thiohydroximate inhibitor bound to plant myrosinase (2010), Acta Crystallogr. Sect. F, 66, 152-155.
[Zhu 2010] Zhu, N.; Soendergaard, M.; Jeffery, E.H.; Lai, R.H. The impact of loss of myrosinase on the bioactivity of broccoli products in F344 rats (2010), J. Agric. Food Chem., 58, 1558-1563.
[Kissen 2009] Kissen, R.; Bones, A.M. Nitrile-specifier proteins involved in glucosinolate hydrolysis in Arabidopsis thaliana (2009), J. Biol. Chem., 284, 12057-12070.
[Borgen 2010] Borgen, B.H.; Thangstad, O.P.; Ahuja, I.; Rossiter, J.T.; Bones, A.M. Removing the mustard oil bomb from seeds: transgenic ablation of myrosin cells in oilseed rape (Brassica napus) produces MINELESS seeds (2010), J. Exp. Bot., 61, 1683-1697.
[Pang 2009] Pang, Q.; Chen, S.; Li, L.; Yan, X. Characterization of glucosinolate--myrosinase system in developing salt cress Thellungiella halophila (2009), Physiol. Plant., 136, 1-9.
[Andersson 2009] Andersson, D.; Chakrabarty, R.; Bejai, S.; Zhang, J.; Rask, L.; Meijer, J. Myrosinases from root and leaves of Arabidopsis thaliana have different catalytic properties (2009), Phytochemistry, 70, 1345-1354.
[Islam 2009] Islam, M.M.; Tani, C.; Watanabe-Sugimoto, M.; Uraji, M.; Jahan, M.S.; Masuda, C.; Nakamura, Y.; Mori, I.C.; Murata, Y. Myrosinases, TGG1 and TGG2, redundantly function in ABA and MeJA signaling in Arabidopsis guard cells (2009), Plant Cell Physiol., 50, 1171-1175.
[Wang 2009] Wang, M.; Li, D.; Sun, X.; Zhu, Y.; Nong, H.; Zhang, J. Characterization of a root-specific ?-thioglucoside glucohydrolase gene in Carica papaya and its recombinant protein expressed in Pichia pastoris (2009), Plant Sci., 177, 716-723.
[Yabar 2011] Yabar, E.; Pedreschi, R.; Chirinos, R.; Campos, D. Glucosinolate content and myrosinase activity evolution in three maca (Lepidium meyenii Walp.) ecotypes during preharvest, harvest and postharvest drying (2011), Food Chem., 127, 1576-1583.
[Yang 2011] Yang, Y.; Liao, X.; Hu, X.; Zhang, Y.; Chen, F.; Wu, J. The contribution of high pressure carbon dioxide in the inactivation kinetics and structural alteration of myrosinase (2011), Int. J. Food Sci. Technol., 46, 1545-1553.
[Kato 2011] Kato, M.; Imayoshi, Y.; Iwabuchi, H.; Shimomura, K. Kinetic changes in glucosinolate-derived volatiles by heat-treatment and myrosinase activity in Nakajimana (Brassica rapa L. cv. Nakajimana) (2011), J. Agric. Food Chem., 59, 11034-11039.
[Ahuja 2011] Ahuja, I.; Borgen, B.H.; Hansen, M.; Honne, B.I.; Mueller, C.; Rohloff, J.; Rossiter, J.T.; Bones, A.M. Oilseed rape seeds with ablated defence cells of the glucosinolate-myrosinase system. Production and characteristics of double haploid MINELESS plants of Brassica napus L. (2011), J. Exp. Bot., 62, 4975-4993.
[Nong 2010] Nong, H.; Zhang, J.M.; Li, D.Q.; Wang, M.; Sun, X.P.; Zhu, Y.J.; Meijer, J.; Wang, Q.H. Characterization of a novel beta-thioglucosidase CpTGG1 in Carica papaya and its substrate-dependent and ascorbic acid-independent O-beta-glucosidase activity (2010), J. Integr. Plant Biol., 52, 879-890.
[Baasanjav-Gerber 2011] Baasanjav-Gerber, C.; Monien, B.H.; Mewis, I.; Schreiner, M.; Barillari, J.; Iori, R.; Glatt, H. Identification of glucosinolate congeners able to form DNA adducts and to induce mutations upon activation by myrosinase (2011), Mol. Nutr. Food Res., 55, 783-792.
[Winde 2011] Winde, I.; Wittstock, U. Insect herbivore counteradaptations to the plant glucosinolate-myrosinase system (2011), Phytochemistry, 72, 1566-1575.
[Braschi 2011] Braschi, I.; Leoni, O.; Cinti, S.; Palmieri, S.; Gessa, C. Activity of myrosinase from Sinapis alba seeds immobilized into Ca-polygalacturonate as a simplified model of soil-root interface mucigel (2011), Plant Soil, 339, 209-218.
[Oliviero 2014] Oliviero, T.; Verkerk, R.; Van Boekel, M.A.; Dekker, M. Effect of water content and temperature on inactivation kinetics of myrosinase in broccoli (Brassica oleracea var. italica) (2014), Food Chem., 163, 197-201.
[Cordeiro 2014] Cordeiro, R.P.; Wu, C.; Holley, R.A. Contribution of endogenous plant myrosinase to the antimicrobial activity of deodorized mustard against Escherichia coli O157:H7 in fermented dry sausage (2014), Int. J. Food Microbiol., 189, 132-138.
[Mahn 2014] Mahn, A.; Angulo, A.; Cabanas, F. Purification and characterization of broccoli (Brassica oleracea var. italica) myrosinase (beta-thioglucosidase glucohydrolase) (2014), J. Agric. Food Chem., 62, 11666-11671.
[Dosz 2014] Dosz, E.B.; Ku, K.M.; Juvik, J.A.; Jeffery, E.H. Total myrosinase activity estimates in brassica vegetable produce (2014), J. Agric. Food Chem., 62, 8094-8100.
[Wade 2015a] Wade, K.L.; Ito, Y.; Ramarathnam, A.; Holtzclaw, W.D.; Fahey, J.W. Purification of active myrosinase from plants by aqueous two-phase counter-current chromatography (2015), Phytochem. Anal., 26, 47-53.
[Liebminger 2012] Liebminger, E.; Grass, J.; Jez, J.; Neumann, L.; Altmann, F.; Strasser, R. Myrosinases TGG1 and TGG2 from Arabidopsis thaliana contain exclusively oligomannosidic N-glycans (2012), Phytochemistry, 84, 24-30.
[Loebers 2014] Loebers, A.; Mueller-Uri, F.; Kreis, W. A young root-specific gene (ArMY2) from horseradish encoding a MYR II myrosinase with kinetic preference for the root-specific glucosinolate gluconasturtiin (2014), Phytochemistry, 99, 26-35.
[Zhou 2012] Zhou, C.; Tokuhisa, J.G.; Bevan, D.R.; Esen, A. Properties of beta-thioglucoside hydrolases (TGG1 and TGG2) from leaves of Arabidopsis thaliana (2012), Plant Sci., 191-192, 82-92.
[Lim 2015] Lim, S.; Lee, E.; Kim, J. Decreased sulforaphene concentration and reduced myrosinase activity of radish (Raphanus sativus L.) root during cold storage (2015), Postharvest Biol. Technol., 100, 219-225.
[Szuecs 2018] Szuecs, Z.; Plaszko, T.; Cziaky, Z.; Kiss-Szikszai, A.; Emri, T.; Bertoti, R.; Sinka, L.T.; Vasas, G.; Gonda, S. Endophytic fungi from the roots of horseradish (Armoracia rusticana) and their interactions with the defensive metabolites of the glucosinolate - myrosinase - isothiocyanate system (2018), BMC Plant Biol., 18, 85 .
[Bhat 2019] Bhat, R.; Vyas, D. Myrosinase insights on structural, catalytic, regulatory, and environmental interactions (2019), Crit. Rev. Biotechnol., 39, 508-523 .
[Okunade 2015] Okunade, O.A.; Ghawi, S.K.; Methven, L.; Niranjan, K. Thermal and pressure stability of myrosinase enzymes from black mustard (Brassica nigra L. W.D.J. Koch. var. nigra), brown mustard (Brassica juncea L. Czern. var. juncea) and yellow mustard (Sinapsis alba L. subsp. maire) seeds (2015), Food Chem., 187, 485-490 .
[Wang 2018] Wang, J.; Barba, F.J.; Soerensen, J.C.; Frandsen, H.B.; S?rensen, S.; Olsen, K.; Orlien, V. High pressure effects on myrosinase activity and glucosinolate preservation in seedlings of Brussels sprouts (2018), Food Chem., 245, 1212-1217 .
[Roman 2018] Roman, J.; Castillo, A.; Cottet, L.; Mahn, A. Kinetic and structural study of broccoli myrosinase and its interaction with different glucosinolates (2018), Food Chem., 254, 87-94 .
[Wang 2015] Wang, Z.; Yang, R.; Guo, L.; Fang, M.; Zhou, Y.; Gu, Z. Effects of abscisic acid on glucosinolate content, isothiocyanate formation and myrosinase activity in cabbage sprouts (2015), Int. J. Food Sci. Technol., 50, 1839-1846 .
[Campos 2019] Campos, D.; Aguilar-Galvez, A.; Garcixada-Rios, D.; Chirinos, R.; Limaymanta, E.; Pedreschi, R. Postharvest storage and cooking techniques affect the stability of glucosinolates and myrosinase activity of Andean mashua tubers (Tropaeolum tuberosum) (2019), Int. J. Food Sci. Technol., 54, 2387-2395 .
[Bhat 2015] Bhat, R.; Kaur, T.; Khajuria, M.; Vyas, R.; Vyas, D. Purification and characterization of a novel redox-regulated isoform of myrosinase (beta-thioglucoside glucohydrolase) from Lepidium latifolium L. (2015), J. Agric. Food Chem., 63, 10218-10226 .
[Wade 2015b] Wade, K.; Ito, Y.; Ramarathnam, A.; Holtzclaw, W.; Faheya, J. Purification of active myrosinase from plants by aqueous two-phase counter-current chromatography (2015), Phytochem. Anal., 26, 47-53 .
[Martinez-Ballesta 2015] Martinez-Ballesta, M.; Carvajal, M. Myrosinase in Brassicaceae the most important issue for glucosinolate turnover and food quality (2015), Phytochem. Rev., 14, 1045-1051 .
[Zhao 2015] Zhao, Y.; Wang, J.; Liu, Y.; Miao, H.; Cai, C.; Shao, Z.; Guo, R.; Sun, B.; Jia, C.; Zhang, L.; Gigolashvili, T.; Wang, Q. Classic myrosinase-dependent degradation of indole glucosinolate attenuates fumonisin B1-induced programmed cell death in Arabidopsis (2015), Plant J., 81, 920-933 .
[Nakano 2017] Nakano, R.T.; Pislewska-Bednarek, M.; Yamada, K.; Edger, P.P.; Miyahara, M.; Kondo, M.; Boettcher, C.; Mori, M.; Nishimura, M.; Schulze-Lefert, P.; Hara-Nishimura, I.; Bednarek, P. PYK10 myrosinase reveals a functional coordination between endoplasmic reticulum bodies and glucosinolates in Arabidopsis thaliana (2017), Plant J., 89, 204-220 .
[Fahey 2015] Fahey, J.W.; Holtzclaw, W.D.; Wehage, S.L.; Wade, K.L.; Stephenson, K.K.; Talalay, P. Sulforaphane bioavailability from glucoraphanin-rich broccoli control by active endogenous myrosinase (2015), PLoS ONE, 10, e0140963 .
[Ahuja 2016] Ahuja, I.; de Vos, R.C.; Rohloff, J.; Stoopen, G.M.; Halle, K.K.; Ahmad, S.J.; Hoang, L.; Hall, R.D.; Bones, A.M. Arabidopsis myrosinases link the glucosinolate-myrosinase system and the cuticle (2016), Sci. Rep., 6, 38990 .